Organism: Homo sapiens

Complexes listed under this subunit:
1. ACTG2 x2, [this subunit] x2 [PDB; PDB:6jat]

Subunit: SETD3